Pathway figure: Inhibition of the Adenosine Pathway to Potentiate Cancer Immunotherapy: Potential for Combinatorial Approaches
Paper: Inhibition of the Adenosine Pathway to Potentiate Cancer Immunotherapy: Potential for Combinatorial Approaches. Elizabeth A. Thompson, et al. Annu Rev Med. ;72:331-348. PMC8074264, F2
Text mining of the figure suggests these Homo sapiens genes: VEGFA, VEGFB, VEGFC, VEGFD, PGF, ADORA2A, IL10, TNF, IL12A, IL12B, NT5E, ENTPD1

Caption: Adenosinergic targets within the TME. The TME is composed of a variety of cancer-associated and immune cells, each with differing expression of targetable molecules associated with the adenosine pathway; these include A2aR,A2bR,CD73, and CD39. While adenosine signaling induces a variety of immunosuppressive functions within these different cell types, targeting the various pathways may potently inhibit the immunosuppressive TME. Abbreviations: CAF, cancer-associated fibroblast; DC, dendritic cell; MDSC, myeloid-derived suppressor cell; MØ, macrophage; NK, natural killer; TME, tumor microenvironment; TNF, tumor necrosis factor; VEGF, vascular endothelial growth factor.
